Reaction: (2E)-geranial (MNXM1368412) + NADPH (MNXM738702) = (+)-neomenthol (MNXM3117) + NADP(+) (MNXM5)
Not balanced or not checked.
Compounds:
- (2E)-geranial (MNXM1368412; chebi:16980), C10H16O, charge 0, SMILES CC(C)=CCC/C(C)=C/C=O
- NADPH (MNXM738702; chebi:57783), C21H26N7O17P3, charge -4, SMILES NC(=O)C1=CN([C@@H]2O[C@H](COP(=O)([O-])OP(=O)([O-])OC[C@H]3O[C@@H](N4C=NC5=C4N=CN=C5N)[C@H](OP(=O)([O-])[O-])[C@@H]3O)[C@@H](O)[C@H]2O)C=CC1
- (+)-neomenthol (MNXM3117; chebi:15402), C10H20O, charge 0, SMILES CC(C)[C@@H]1CC[C@@H](C)C[C@@H]1O
- NADP(+) (MNXM5; chebi:58349), C21H25N7O17P3, charge -3, SMILES NC(=O)C1=CC=C[N+]([C@@H]2O[C@H](COP(=O)([O-])OP(=O)([O-])OC[C@H]3O[C@@H](N4C=NC5=C4N=CN=C5N)[C@H](OP(=O)([O-])[O-])[C@@H]3O)[C@@H](O)[C@H]2O)=C1

The same reaction in each source database:
- ModelSEED: NADP + (+)-Neomenthol = NADPH + 3 H+ + Geranial

Names: alcohol dehydrogenase [NAD(P)+]; ALCOHOL-DEHYDROGENASE-NADP+-RXN.c.metaexp.CPD-1905_GERANIAL_NADP_NADPH; alcohol dehydrogenase [NAD(P)]; alcohol:NAD(P)+ oxidoreductase; aldehyde reductase (NADPH/NADH); retinal reductase; alcohol dehydrogenase [NAD(P)(+)]
EC numbers: 1.1.1.71 (alcohol dehydrogenase [NAD(P)(+)])
Source identifiers: ModelSEED rxn36022
MetaNetX MNXR181357
